3-Hydroxy-3-(4-hydroxy-3-methoxyphenyl)propanoate
KEGG compound C22892

[Properties]
Formula: C10H12O5
Exact mass: 212.0685
Mol weight: 212.20

[Reactions]
Ferulate + H2O <=> 3-Hydroxy-3-(4-hydroxy-3-methoxyphenyl)propanoate (R13322, EC 4.1.2.65)
3-Hydroxy-3-(4-hydroxy-3-methoxyphenyl)propanoate <=> 4-Hydroxy-3-methoxy-benzaldehyde + Acetate (R13323, EC 4.1.2.65)

[Cross-references]
PubChem: 497620244
